NCSTN (Homo sapiens): relations recorded in Comparative Toxicogenomics Database
Pathway Commons computed the links between genes from records about chemicals. Many just mean that two genes share a chemical or a treatment in the cited papers.

NCSTN has its expression controlled by FGF2 [PMID 37664457]; INS [PMID 28628672].
NCSTN is affected by 3-isobutyl-1-methyl-7H-xanthine [PMID 28628672]; 4,4'-sulfonyldiphenol [PMID 31601247]; Bisphenol B [PMID 34186270]; CGP 52608 [PMID 28238834]; Copper [PMID 24690739]; Delta(9)-tetrahydrocannabinol [PMID 29691375, 30283037]; Glyphosate [PMID 31295307]; acrylamide [PMID 32763439]; aflatoxin B1 [PMID 27153756, 30157460]; all-trans-retinoic acid [PMID 33167477]; bisphenol A [PMID 31601247, 37567409]; bisphenol F [PMID 28628672]; butan-1-ol [PMID 29432896]; butanal [PMID 26079696]; cannabidiol [PMID 28025562]; cisplatin [PMID 27392435]; copper(II) sulfate [PMID 19549813]; dexamethasone [PMID 28628672]; disulfiram [PMID 24690739]; enzalutamide [PMID 30940724]; indometacin [PMID 28628672]; isoflurane [PMID 17287498]; ivermectin [PMID 32959892]; menadione [PMID 20044591]; oxaliplatin [PMID 19147571].
NCSTN is affected by valproic acid [PMID 29154799].
NCSTN is in a complex with RORA.